One subsystem of iAF987, a genome-scale metabolic model of Geobacter metallireducens GS-15: 16 reactions and 7 genes.

1. N-Acetylneuraminate pyruvate-lyase, EC 2.5.1.56
   N-Acetyl-D-mannosamine + H2O + Phosphoenolpyruvate -> N-Acetylneuraminate + Phosphate  (cytosol)
   Genes: Gmet_0455

2. Murein polymerizing transglycosylase
   2 Undecaprenyl-diphospho-N-acetylmuramoyl-(N-acetylglucosamine)-L-ala-D-glu-meso-2,6-diaminopimeloyl-D-ala-D-ala [cytosol] -> 2 H+ [cytosol] + Two linked disacharide pentapeptide murein units (uncrosslinked, middle of chain) [periplasm] + 2 Undecaprenyl diphosphate [cytosol]
   Genes: mrcA [Gmet_0354] or Gmet_1671 or ftsI [Gmet_0406]

3. Murein crosslinking transpeptidase 1A:(A2pm->D-ala) (periplasm)
   Two linked disacharide pentapeptide murein units (uncrosslinked, middle of chain) -> D-Alanine + Two disacharide linked murein units, pentapeptide crosslinked tetrapeptide (A2pm->D-ala) (middle of chain)  (periplasm)
   Genes: mrdA [Gmet_0928] or Gmet_2778

4. Murein D,D-carboxypeptidase (murein5px4p) (periplasm), EC 3.4.16.4
   H2O + Two disacharide linked murein units, pentapeptide crosslinked tetrapeptide (A2pm->D-ala) (middle of chain) -> D-Alanine + Two disacharide linked murein units, tetrapeptide corsslinked tetrapeptide (A2pm->D-ala) (middle of chain)  (periplasm)

5. Murein L,D-carboxypeptidase (murein5px4p) (periplasm), EC 3.4.17.13
   H2O + Two disacharide linked murein units, pentapeptide crosslinked tetrapeptide (A2pm->D-ala) (middle of chain) -> D-Alanyl-D-alanine + Two disacharide linked murein units, tripeptide crosslinked tetrapeptide (A2pm->D-ala) (middle of chain)  (periplasm)

6. Murein crosslinking transpeptidase 1B:(A2pm->A2pm) (periplasm)
   Two linked disacharide pentapeptide murein units (uncrosslinked, middle of chain) -> D-Alanyl-D-alanine + Two disacharide linked murein units, pentapeptide corsslinked tripeptide (A2pm->A2pm) (middle of chain)  (periplasm)
   Genes: mrdA [Gmet_0928] or Gmet_2778

7. Murein L,D-carboxypeptidase (murein5px3p) (periplasm), EC 3.4.17.13
   H2O + Two disacharide linked murein units, pentapeptide corsslinked tripeptide (A2pm->A2pm) (middle of chain) -> D-Alanyl-D-alanine + Two disacharide linked murein units, tripeptide crosslinked tripeptide (A2pm->A2pm) (middle of chain)  (periplasm)

8. Murein D,D-carboxypeptidase (murein5p5p) (periplasm), EC 3.4.16.4
   H2O + Two linked disacharide pentapeptide murein units (uncrosslinked, middle of chain) -> D-Alanine + Two linked disacharide pentapeptide and tetrapeptide murein units (uncrosslinked, middle of chain)  (periplasm)

9. Murein D,D-carboxypeptidase (murein5p4p) (periplasm), EC 3.4.16.4
   H2O + Two linked disacharide pentapeptide and tetrapeptide murein units (uncrosslinked, middle of chain) -> D-Alanine + Two linked disacharide tetrapeptide murein units (uncrosslinked, middle of chain)  (periplasm)

10. Murein L,D-carboxypeptidase (murein4p4p) (periplasm), EC 3.4.17.13
   H2O + Two linked disacharide tetrapeptide murein units (uncrosslinked, middle of chain) -> D-Alanine + Two linked disacharide tetrapeptide and tripeptide murein units (uncrosslinked, middle of chain)  (periplasm)

11. Murein L,D-carboxypeptidase (murein4p3p) (periplasm), EC 3.4.17.13
   H2O + Two linked disacharide tetrapeptide and tripeptide murein units (uncrosslinked, middle of chain) -> D-Alanine + Two linked disacharide tripeptide murein units (uncrosslinked, middle of chain)  (periplasm)

12. Murein L,D-carboxypeptidase (murein5p5p) (periplasm), EC 3.4.17.13
   H2O + Two linked disacharide pentapeptide murein units (uncrosslinked, middle of chain) -> D-Alanyl-D-alanine + Two linked disacharide pentapeptide and tripeptide murein units (uncrosslinked, middle of chain)  (periplasm)

13. Murein D,D-carboxypeptidase (murein5p3p) (periplasm), EC 3.4.16.4
   H2O + Two linked disacharide pentapeptide and tripeptide murein units (uncrosslinked, middle of chain) -> D-Alanine + Two linked disacharide tetrapeptide and tripeptide murein units (uncrosslinked, middle of chain)  (periplasm)

14. Murein polymerizing transglycosylase 2 (three linked units)
   Two linked disacharide pentapeptide murein units (uncrosslinked, middle of chain) [periplasm] + Undecaprenyl-diphospho-N-acetylmuramoyl-(N-acetylglucosamine)-L-ala-D-glu-meso-2,6-diaminopimeloyl-D-ala-D-ala [cytosol] -> H+ [cytosol] + Three linked disacharide pentapeptide murein units (uncrosslinked, middle of chain) [periplasm] + Undecaprenyl diphosphate [cytosol]
   Genes: Gmet_3403

15. Murein crosslinking transpeptidase 1A:(A2pm->D-ala) (periplasm)
   Three linked disacharide pentapeptide murein units (uncrosslinked, middle of chain) -> 2 D-Alanine + Three disacharide linked murein units (pentapeptide crosslinked tetrapeptide (A2pm->D-ala) tetrapeptide corsslinked tetrapeptide (A2pm->D-ala)) (middle of chain)  (periplasm)
   Genes: mrdA [Gmet_0928] or Gmet_2778

16. Murein D,D-carboxypeptidase (murein5px4px4p) (periplasm), EC 3.4.16.4
   H2O + Three disacharide linked murein units (pentapeptide crosslinked tetrapeptide (A2pm->D-ala) tetrapeptide corsslinked tetrapeptide (A2pm->D-ala)) (middle of chain) -> D-Alanine + Three disacharide linked murein units (tetrapeptide crosslinked tetrapeptide (A2pm->D-ala) & tetrapeptide corsslinked tetrapeptide (A2pm->D-ala)) (middle of chain)  (periplasm)

Genes: Gmet_0455, mrdA, Gmet_2778, mrcA, Gmet_1671, ftsI, Gmet_3403

Subsystem: Murein Biosynthesis